EC 2.5.1.6, methionine adenosyltransferase (SABIO-RK enzyme)
Other names: ATP:L-methionine S-adenosyltransferase; adenosylmethionine synthetase; ATP-methionine adenosyltransferase; methionine S-adenosyltransferase; methionine-activating enzyme; S-adenosyl-L-methionine synthetase; S-adenosylmethionine synthase; S-adenosylmethionine synthetase; AdoMet synthetase
Class: Transferases > Transferring alkyl or aryl groups, other than methyl groups > Transferring alkyl or aryl groups, other than methyl groups

Reactions measured:
- Phosphate + Diphosphate + S-Adenosyl-L-methionine <-> ATP + H2O + L-Methionine
- H2O + Triphosphate <-> Phosphate + Diphosphate
- ATP + H2O + Selenomethionine <-> Phosphate + Diphosphate + Se-Adenosyl-L-selenomethionine